HARS2 (Homo sapiens): relations recorded in Comparative Toxicogenomics Database
Gene-to-gene relations here were derived automatically, often by joining two papers through a shared chemical. They need not mean that one gene acts on the other.

HARS2 has its expression controlled by INS [PMID 28628672].
HARS2 has its state changed by ABCC1 [PMID 12018890, 23052202, 26598702]; AQP9 [PMID 15336539, 16968895, 19100828, 23563754, 25953102, 26598702]; CSF3 [PMID 22940758, 26598702]; SLC2A1 [PMID 17064664, 26598702].
HARS2 is affected by 3-isobutyl-1-methyl-7H-xanthine [PMID 28628672]; Arsenic Trioxide [PMID 26598702]; FR900359 [PMID 37730182]; Resveratrol [PMID 23557933]; acrolein [PMID 32699268]; alpha-pinene [PMID 32699268]; aristolochic acid A [PMID 33212167]; benzene [PMID 19162166]; benzo[a]pyrene [PMID 19770486, 20064835, 27901495]; bisphenol A [PMID 28628672]; bisphenol F [PMID 28628672]; cobalt dichloride [PMID 19320972]; copper(II) sulfate [PMID 19549813]; cyclosporin A [PMID 25562108]; dexamethasone [PMID 28628672]; dicrotophos [PMID 28302478]; indometacin [PMID 28628672]; lipopolysaccharide [PMID 31059760]; menadione [PMID 20044591]; ozone [PMID 32699268]; paracetamol [PMID 25704631, 31059760]; perfluorooctanoic acid [PMID 26879310]; ribonucleotide; valproic acid [PMID 23179753, 25979313, 29154799]; volatile organic compound [PMID 32699268].